Pathway figure: How Natural Oncolytic Viruses Strategically Target Cancer Cells?
Paper: A comprehensive review redefining viruses as therapeutic agents in cancer treatment. Anjana Jadhav, et al. Discov Oncol. 2025 Dec;16(NA). PMC12753620, F3

Caption: How Natural Oncolytic Viruses Strategically Target Cancer Cells? Naturally occurring oncolytic viruses selectively target cancer cells by exploiting specific mechanisms:1. Oncogenic Receptors: Overexpressed receptors like ICAMs and integrins facilitate viral entry into cancer cells. 2. Oncogenic Pathways: Deregulated pathways such as Bcl-xL and Ras-EGFR are utilized to support viral replication. 3. Immune Evasion Mechanisms: Viruses bypass host immunity by interfering with molecules like IFN-α and targeting CD46, often upregulated in cancer cells. The figure was created using BioRender (https://www.biorender.com/)
